Curated chemical-gene interactions, Comparative Toxicogenomics Database
Organism: Homo sapiens

The compound binds to protein modified form:
- GAD1, GAD2 (PMID 15686475)

The compound results in decreased activity of protein:
- FUT8 (PMID 12770769)

The compound binds to protein:
- GAD2 (PMID 15686475)

Interactions in context:
- Chlorpyrifos binds to [DDC protein binds to the compound] (PMID 35151785)
- DDC protein binds to the compound (PMID 35151785)
- [DDC protein binds to the compound] which binds to and results in increased metabolism of Levodopa (PMID 35151785)
- Diazinon binds to [DDC protein binds to the compound] (PMID 35151785)
- Glyphosate binds to [DDC protein binds to the compound] (PMID 35151785)
- Isoflurophate binds to [DDC protein binds to the compound] (PMID 35151785)
- Malathion binds to [DDC protein binds to the compound] (PMID 35151785)
- mipafox binds to [DDC protein binds to the compound] (PMID 35151785)
- novichok binds to [DDC protein binds to the compound] (PMID 35151785)
- O,O-diethyl O-3,5,6-trichloro-2-pyridyl phosphate binds to [DDC protein binds to the compound] (PMID 35151785)
- Paraoxon binds to [DDC protein binds to the compound] (PMID 35151785)
- phenyl di-n-pentylphosphinate binds to [DDC protein binds to the compound] (PMID 35151785)
- phenylsaligenin cyclic phosphate binds to [DDC protein binds to the compound] (PMID 35151785)
- Sarin binds to [DDC protein binds to the compound] (PMID 35151785)
- S-(N,N-diethylaminoethyl) isobutyl methylphosphothiolate binds to [DDC protein binds to the compound] (PMID 35151785)
- Soman binds to [DDC protein binds to the compound] (PMID 35151785)
- tabun binds to [DDC protein binds to the compound] (PMID 35151785)
- VX-agent binds to [DDC protein binds to the compound] (PMID 35151785)
- Fucose analog inhibits the reaction [the compound results in decreased activity of FUT8 protein] (PMID 12770769)
- Chlorpyrifos binds to [GAD1 protein binds to the compound] (PMID 35151785)
- Diazinon binds to [GAD1 protein binds to the compound] (PMID 35151785)
- GAD1 protein binds to the compound (PMID 35151785)
- [GAD1 protein binds to the compound] which binds to and results in increased metabolism of Glutamic Acid (PMID 35151785)
- Glyphosate binds to [GAD1 protein binds to the compound] (PMID 35151785)
- Isoflurophate binds to [GAD1 protein binds to the compound] (PMID 35151785)
- Malathion binds to [GAD1 protein binds to the compound] (PMID 35151785)
- mipafox binds to [GAD1 protein binds to the compound] (PMID 35151785)
- novichok binds to [GAD1 protein binds to the compound] (PMID 35151785)
- O,O-diethyl O-3,5,6-trichloro-2-pyridyl phosphate binds to [GAD1 protein binds to the compound] (PMID 35151785)
- Paraoxon binds to [GAD1 protein binds to the compound] (PMID 35151785)
- phenyl di-n-pentylphosphinate binds to [GAD1 protein binds to the compound] (PMID 35151785)
- phenylsaligenin cyclic phosphate binds to [GAD1 protein binds to the compound] (PMID 35151785)
- Sarin binds to [GAD1 protein binds to the compound] (PMID 35151785)
- S-(N,N-diethylaminoethyl) isobutyl methylphosphothiolate binds to [GAD1 protein binds to the compound] (PMID 35151785)
- Soman binds to [GAD1 protein binds to the compound] (PMID 35151785)
- tabun binds to [GAD1 protein binds to the compound] (PMID 35151785)
- VX-agent binds to [GAD1 protein binds to the compound] (PMID 35151785)
- Chlorpyrifos binds to [GAD2 protein binds to the compound] (PMID 35151785)
- Diazinon binds to [GAD2 protein binds to the compound] (PMID 35151785)
- GAD2 protein binds to the compound (PMID 35151785)
- [GAD2 protein binds to the compound] which binds to and results in increased metabolism of Glutamic Acid (PMID 35151785)
- Glyphosate binds to [GAD2 protein binds to the compound] (PMID 35151785)
- Isoflurophate binds to [GAD2 protein binds to the compound] (PMID 35151785)
- Malathion binds to [GAD2 protein binds to the compound] (PMID 35151785)
- mipafox binds to [GAD2 protein binds to the compound] (PMID 35151785)
- novichok binds to [GAD2 protein binds to the compound] (PMID 35151785)
- O,O-diethyl O-3,5,6-trichloro-2-pyridyl phosphate binds to [GAD2 protein binds to the compound] (PMID 35151785)
- Paraoxon binds to [GAD2 protein binds to the compound] (PMID 35151785)
- phenyl di-n-pentylphosphinate binds to [GAD2 protein binds to the compound] (PMID 35151785)
- phenylsaligenin cyclic phosphate binds to [GAD2 protein binds to the compound] (PMID 35151785)
- Sarin binds to [GAD2 protein binds to the compound] (PMID 35151785)
- S-(N,N-diethylaminoethyl) isobutyl methylphosphothiolate binds to [GAD2 protein binds to the compound] (PMID 35151785)
- Soman binds to [GAD2 protein binds to the compound] (PMID 35151785)
- tabun binds to [GAD2 protein binds to the compound] (PMID 35151785)
- VX-agent binds to [GAD2 protein binds to the compound] (PMID 35151785)
- Chlorpyrifos binds to [HDC protein binds to the compound] (PMID 35151785)
- Diazinon binds to [HDC protein binds to the compound] (PMID 35151785)
- Glyphosate binds to [HDC protein binds to the compound] (PMID 35151785)
- HDC protein binds to the compound (PMID 35151785)
- [HDC protein binds to the compound] which binds to and results in increased metabolism of Histidine (PMID 35151785)
- Isoflurophate binds to [HDC protein binds to the compound] (PMID 35151785)
- Malathion binds to [HDC protein binds to the compound] (PMID 35151785)
- mipafox binds to [HDC protein binds to the compound] (PMID 35151785)
- novichok binds to [HDC protein binds to the compound] (PMID 35151785)
- O,O-diethyl O-3,5,6-trichloro-2-pyridyl phosphate binds to [HDC protein binds to the compound] (PMID 35151785)
- Paraoxon binds to [HDC protein binds to the compound] (PMID 35151785)
- phenyl di-n-pentylphosphinate binds to [HDC protein binds to the compound] (PMID 35151785)
- phenylsaligenin cyclic phosphate binds to [HDC protein binds to the compound] (PMID 35151785)
- Sarin binds to [HDC protein binds to the compound] (PMID 35151785)
- S-(N,N-diethylaminoethyl) isobutyl methylphosphothiolate binds to [HDC protein binds to the compound] (PMID 35151785)
- Soman binds to [HDC protein binds to the compound] (PMID 35151785)
- tabun binds to [HDC protein binds to the compound] (PMID 35151785)
- VX-agent binds to [HDC protein binds to the compound] (PMID 35151785)
- PDXK protein results in increased abundance of the compound (PMID 18346762)

Effects on cell and tissue processes:
- the compound inhibits the reaction [Pyridoxine results in increased cell death], in Neurons, Cell Line, Tumor (PMID 28716455)
- [[Polystyrenes results in increased abundance of Microplastics] which affects metabolic process] which results in increased abundance of the compound, in Liver, Epithelial Cells, Cell Line, Transformed (PMID 38065500)

Compound: Pyridoxal Phosphate (MeSH D011732)
